A compound

[Properties]
* Formula: C42H51N6NiO13
* Exact mass: 905.2868
* Mol weight: 906.58

[Reactions]
* 15,17(3)-Seco-F430-17(3)-acid + ATP <=> this compound + ADP + Orthophosphate (R11629, EC 6.4.1.9)

[Pathways]
* Porphyrin metabolism (map00860)
* Metabolic pathways (map01100)
* Biosynthesis of secondary metabolites (map01110)
* Microbial metabolism in diverse environments (map01120)
* Biosynthesis of cofactors (map01240)

[Modules]
* Coenzyme F430 biosynthesis, sirohydrochlorin => this compound (M00836)

[Classification]
* Compounds with biological roles > Vitamins and cofactors > Cofactors > Coenzymes

The compound described above: Coenzyme F430
KEGG compound C05777
Also called: Factor F430

[Cross-references]
* CAS: 73145-13-8
* PubChem: 8072
* ChEBI: 28265
* PDB-CCD: F43[PDBj]
* NIKKAJI: J1.996.004H
